L-isoleucine biosynthesis in Brucella anthropi (strain ATCC 49188 / DSM 6882 / CCUG 24695 / JCM 21032 / LMG 3331 / NBRC 15819 / NCTC 12168 / Alc 37) (Ochrobactrum anthropi)

Class: Amino-acid biosynthesis

Sub-pathway: L-isoleucine from 2-oxobutanoate
Step 2 of 4: Ketol-acid reductoisomerase (NADP(+)), gene ilvC (Oant_1813), UniProt A6WZX5, EC 1.1.1.86
  (2R)-2,3-dihydroxy-3-methylbutanoate + NADP(+) = (2S)-2-acetolactate + NADPH + H(+) [RHEA:22068]
  (2R,3R)-2,3-dihydroxy-3-methylpentanoate + NADP(+) = (S)-2-ethyl-2-hydroxy-3-oxobutanoate + NADPH + H(+) [RHEA:13493]
  Cofactors: Mg(2+)
  Evidence for the pathway: by sequence model
Step 3 of 4: Dihydroxy-acid dehydratase, gene ilvD (Oant_0112), UniProt A6WV39, EC 4.2.1.9
  (2R)-2,3-dihydroxy-3-methylbutanoate => 3-methyl-2-oxobutanoate + H2O [RHEA:24809]
  (2R,3R)-2,3-dihydroxy-3-methylpentanoate => (S)-3-methyl-2-oxopentanoate + H2O [RHEA:27694]
  Cofactors: [2Fe-2S] cluster, Mg(2+)
  Evidence for the pathway: by sequence model
